ssc-miR-195
Sus scrofa, miRTarBase

Content: experimentally tested microRNA to target interactions; genes are those of the organism named

Repressed targets with strong evidence (1):
- FOXO3 (forkhead box O3): Luciferase reporter assay, qRT-PCR, Western blotting (site TGTCTATAACTTTGTGCTGCTGC); PMID 34201585
